Automatic matches of the figure's words to Homo sapiens gene names (unchecked): PRKACA, PRKACG, AKT2, PRKAR2B, PRKAR1A, PRKAR1B, AKT1, PRKAR2A, PRKACB, UTS2, AKT3, PRKCB

Caption: Proposed signaling pathway involved in the effect of U-II on L-type Ca2+ channels. U-II binds to U-IIR, which is coupled to the G-protein Gi/o, causing it to release the Gβγ subunits. Activation of PI3K by the Gβγ subunit causes an increase in PKCβ1 activity and subsequent stimulation of the L-type Ca2+ channels. PI3K catalyzes the conversion of phosphatidylinositol 4,5-bisphosphate (PIP2) to phosphatidylinositol 3,4,5-trisphosphate (PIP3), which serves as a second messenger that helps to activate Akt. Neither PKA, Akt, PKCβ2, nor direct interaction between Gβγ and L-type Ca2+ channel is necessary for the U-IIR-mediated increase of ICa,L. Whether PKCβ1 directly phosphorylates L-type Ca2+ channels or acts on an intermediate protein remains unclear.
Paper: Urotensin-II Receptor Stimulation of Cardiac L-type Ca2+ Channels Requires the βγ Subunits of Gi/o-protein and Phosphatidylinositol 3-Kinase-dependent Protein Kinase C β1 Isoform. Yuan Zhang, et al. J Biol Chem. 2015 Mar 27;290(13):8644-8655. PMC4375513, F8
Pathway figure: Proposed signaling pathway involved in the effect of U-II on L-type Ca2+ channels
